Pathway figure: TGFB signalling cascade alterations that lead to prostate cancer
Paper: TGF-β cascade regulation by PPP1 and its interactors –impact on prostate cancer development and therapy. Luís Korrodi-Gregório, et al. J Cell Mol Med. 2014 Apr;18(4):555-567. PMC4000109, F2
Candidate Homo sapiens genes, from OCR of the figure and alias matching: BMP6, NODAL, TGFB1, GDF15

Caption: TGF-β signalling cascade alterations that lead to prostate cancer. Main effects or alterations related to the TGF-β signalling pathway that drive to prostate cancer hallmarks. Brown boxes: ligands; Blue boxes: receptors; Green boxes: downstream effectors of the TGF-β signalling pathway; Light brown boxes: alteration in other targets (italics). Grey, light blue and light green boxes: alteration in cancer cell hallmarks or effects related to the ligands/other targets, receptors or downstream effectors, respectively; Black arrows inside boxes: increase/decrease or activation/inactivation; Black arrows: effect or alteration. PSA, prostate-specific androgen; MMP-2, matrix metalloproteinase 2; MMP-9, matrix metalloproteinase 9; PA, plasminogen activator; pRb, protein retinoblastoma; BMP, bone morphogenetic protein; LTBP1, latent TGF-β binding protein 1; GDF15, growth differentiation factor 15; IGFBP3, insulin-like growth factor binding protein 3; GF, growth factors; GFR, growth factor receptor; MAPK, mitogen-activated protein kinase; BMPR, bone morphogenetic protein receptor; TGF-β R, TGF-β receptor; ALK, activin receptor-like kinase; EGFR, epidermal growth factor receptor.
